A drug

## Properties
  Formula: C6518H10020N1728O2036S42
  Exact mass: 146420.1919
  Mol weight: 146510.46
  Type: Monoclonal antibody

## Efficacy
  Antiallergic, Immunosuppressant, Anti-IgE antibody

## Targets
  IgE

## Pathways of the targets
  Fc gamma R-mediated phagosome formation (ko04666)
  Asthma (ko05310)

This drug is Talizumab (USAN/INN).
KEGG drug D05994

## Comment
  Treatment to increase the threshold for peanut-induced anaphylaxis from unintended ingestion by those with peanut allergy

## Cross-references
  CAS: 380610-22-0
  PubChem: 47207652
  » Japanese version   » Back
